ascorbate-2-phosphate
Rattus norvegicus, Comparative Toxicogenomics Database, MeSH C011669

Effects on cell and tissue processes:
- ascorbate-2-phosphate results in decreased membrane lipid catabolic process, in Liver, Hepatocytes, Cell Line, Tumor (PMID 12841645)
- [Dexamethasone co-treated with ascorbate-2-phosphate co-treated with beta-glycerophosphoric acid] results in increased ossification, in Molar, Dental Pulp, Stem Cells, Cells, Cultured, Osteoblasts (PMID 28758259)
